A human gene variant entry

## Variations
  translocation t(11;14) (p13;q11)
  translocation t(7;11)(q35;p13)
  deletion del(11)(p12p13)

## Networks
  Transcription (cancer) (nt06240)

## Diseases
  T-cell acute lymphoblastic leukemia (H00002)

The variant described above: LMO2 rearrangement
KEGG variant 4005v1, Homo sapiens
Type: 
Gene: LMO2  rhombotin-2 isoform 2

## References
  Chambers J and Rabbitts TH. LMO2 at 25 years: a paradigm of chromosomal translocation proteins. Open Biol 5:150062 (2015) doi:10.1098/rsob.150062
  Larmonie NS et al. Breakpoint sites disclose the role of the V(D)J recombination machinery in the formation of T-cell receptor (TCR) and non-TCR associated aberrations in T-cell acute lymphoblastic leukemia. Haematologica 98:1173-84 (2013) doi:10.3324/haematol.2012.082156
  Van Vlierberghe P et al. The cryptic chromosomal deletion del(11)(p12p13) as a new activation mechanism of LMO2 in pediatric T-cell acute lymphoblastic leukemia. Blood 108:3520-9 (2006) doi:10.1182/blood-2006-04-019927
